4-hydroxyacetophenone degradation

Source: MetaCyc pathway diagram

Processes:
1. O2 + 4-hydroxyacetophenone + NADPH => NADP+ + (4-hydroxyphenyl)acetate + H2O
   catalysed by: HapA; HapE
2. (4-hydroxyphenyl)acetate + H2O => acetate + hydroquinone
   catalysed by: HapB
3. hydroquinone + O2 => (2Z,4E)-4-hydroxy-6-oxohexa-2,4-dienoate + H+
   catalysed by: hydroquinone 1,2-dioxygenase (PdcE, PdcD); hydroquinone 1,2-dioxygenase (hydroquinone dioxygenase small subunit, HapD) (needs or is activated by Fe2+) (inhibited by o-phenanthroline, 2,2'-dipyridyl, hydrogen peroxide, 4-hydroxybenzoate); LinE; hydroquinone dioxygenase (PnpC1, PnpC2)
4. H2O + NAD+ + (2Z,4E)-4-hydroxy-6-oxohexa-2,4-dienoate => 2 H+ + 2-maleylacetate + NADH
   catalysed by: PdcG; PnpD
5. H+ + NAD(P)H + 2-maleylacetate => 3-oxoadipate + NAD(P)+
   catalysed by: TcbF; ClcE; maleylacetate reductase 1; maleylacetate reductase; PcpE; TftE; MacA; PnpE; LinF; TcpD

Identifier: PWY-7002
